YvcP regulon
Bacillus subtilis subsp. subtilis str. 168, RegPrecise 3

Biological process: Bacitracin resistance
Effector: YvcQ, sensor histidine kinase
Regulator family: OmpR
Regulator locus tag: BSU34720
Regulog: YvcP - Bacillales
Regulator type: Transcription factor
Regulation mode: activator
Size: 2 genes in 1 operons
Method: comparative genomics reconstruction; positions are relative to the first gene's start codon

Regulated operons:
Operon yvcR-yvcS
  Site: TGACAGC-(2)-TGTAAGA at -96 (score 7.1)
  yvcR (BSU34700): ABC transporter ATP-binding protein YvcR
  yvcS (BSU34690): ABC transporter permease protein YvcS
